Tyrosinemia Type 2 (or Richner-Hanhart Syndrome) (SMP0000369, PW000120)

Organism: Homo sapiens
Category: Metabolite Pathway / Disease

Summary
Tyrosinemia II also known as Richner-Hanhart syndrome is an autosomal recessive disorder caused by a mutation in the TAT gene the encodes for tyrosine aminotransferase. A defect in this enzyme causes excess tyrosine to accumulate in the blood and urine, tyrosine crystals to form in the cornea, and increased excretion in the urine of 4-hydroxyphenylpyruvic acid, hydroxyphenyllactic acid, and p-hydroxyphenylacetic acid. Symptoms commonly appear in early childhood and include: mental retardation, photophobia (increased sensitivity to light), excessive tearing, eye redness and pain and skin lesions of the palms and soles. The patient is treated with restriction of dietary phenylalanine and tyrosine. Sometimes a tyrosine degradation inhibitor is also used to prevents the formation of fumarylacetoacetate from tyrosine. Trosinemia II is commonly misdiagnosed as herpes simplex keratitis.

Reactions
1. L-Phenylalanine + Oxoglutaric acid <=> Phenylpyruvic acid + L-Glutamic acid; catalysed by Tyrosine aminotransferase (TAT), Aspartate aminotransferase, cytoplasmic (GOT1); in Cytoplasm
2. L-Phenylalanine + tRNA(Phe) + Adenosine triphosphate => Adenosine monophosphate + L-Phenylalanyl-tRNA(Phe) + Pyrophosphate; catalysed by Phenylalanine--tRNA ligase (FARSB, FARSA); EC 6.1.1.20; in Cytoplasm
3. Water + Oxygen + L-Phenylalanine => Phenylpyruvic acid + Hydrogen peroxide + Ammonia; catalysed by L-amino-acid oxidase (IL4I1); EC 1.4.3.2; in Lysosome
4. L-Phenylalanine + Oxygen + L-erythro-tetrahydrobiopterin => L-Tyrosine + 4a-Hydroxytetrahydrobiopterin; catalysed by Phenylalanine-4-hydroxylase (PAH); EC 1.14.16.1; in Cytoplasm
5. Oxoglutaric acid + L-Tyrosine <=> L-Glutamic acid + 4-Hydroxyphenylpyruvic acid; catalysed by Tyrosine aminotransferase (TAT); EC 2.6.1.5; in Cytoplasm
6. Oxygen + 4-Hydroxyphenylpyruvic acid => Homogentisic acid + Carbon dioxide; catalysed by 4-hydroxyphenylpyruvate dioxygenase (HPD); EC 1.13.11.27; in Cytoplasm
7. Oxygen + Homogentisic acid => Maleylacetoacetic acid; catalysed by Homogentisate 1,2-dioxygenase (HGD); EC 1.13.11.5; in Cytoplasm
8. Maleylacetoacetic acid => 4-Fumarylacetoacetic acid; catalysed by Maleylacetoacetate isomerase (GSTZ1); in Cytoplasm
9. Water + 4-Fumarylacetoacetic acid => Acetoacetic acid + Fumaric acid; catalysed by Fumarylacetoacetase (FAH); EC 3.7.1.2; in Cytoplasm
10. Adenosine triphosphate + tRNA(Tyr) + L-Tyrosine => Adenosine monophosphate + L-Tyrosyl-tRNA(Tyr) + Pyrophosphate; catalysed by Tyrosine--tRNA ligase, cytoplasmic (YARS1); EC 6.1.1.1; in Cytoplasm
11. Water + Oxygen + L-Tyrosine => 4-Hydroxyphenylpyruvic acid + Hydrogen peroxide + Ammonia; catalysed by L-amino-acid oxidase (IL4I1); EC 1.4.3.2; in Lysosome

Linked pathways
Citric Acid Cycle (SMP0000057) via Acetoacetic acid, Fumaric acid; Tyrosine Metabolism (SMP0000006) via L-Tyrosine; Catecholamine Biosynthesis (SMP0000012) via L-Tyrosine

Proteins
Phenylalanine--tRNA ligase alpha subunit (FARSA, Q9Y285); L-amino-acid oxidase (IL4I1, Q96RQ9); Aspartate aminotransferase, cytoplasmic (GOT1, P17174); Phenylalanine-4-hydroxylase (PAH, P00439); Tyrosine aminotransferase (TAT, P17735); Phenylalanine--tRNA ligase beta subunit (FARSB, Q9NSD9); Homogentisate 1,2-dioxygenase (HGD, Q93099); 4-hydroxyphenylpyruvate dioxygenase (HPD, P32754); Fumarylacetoacetase (FAH, P16930); Tyrosine--tRNA ligase, cytoplasmic (YARS1, P54577); Maleylacetoacetate isomerase (GSTZ1, O43708)

Metabolites
4-Fumarylacetoacetic acid; 4-Hydroxyphenylpyruvic acid; 4a-Hydroxytetrahydrobiopterin; Acetoacetic acid; Adenosine monophosphate; Adenosine triphosphate; Ammonia; Carbon dioxide; Fumaric acid; Homogentisic acid; Hydrogen peroxide; L-Glutamic acid; L-Phenylalanine; L-Tyrosine; L-erythro-tetrahydrobiopterin; Maleylacetoacetic acid; Oxoglutaric acid; Oxygen; Phenylpyruvic acid; Pyrophosphate; Water

References
PMID 180943, PMID 1356171, PMID 6446465, PMID 7648039, PMID 1974457, PMID 14702039, PMID 15164054, PMID 12031486, PMID 16029492